3-cyanoalanine
Sus scrofa, Comparative Toxicogenomics Database, MeSH C004631

Effects on cell and tissue processes:
- [deoxynivalenol affects regulation of cellular metabolic process] which results in increased abundance of 3-cyanoalanine, in Intestinal Mucosa, Cell Line (PMID 35307453)
